MNXR145237: 2-amino-4-hydroxy-6-hydroxymethyldihydropteridine diphosphokinase

Reaction: H(+) (MNXM1) + (7,8-dihydropterin-6-yl)methyl diphosphate (MNXM727068) + AMP (MNXM728294) = ATP (MNXM3) + 6-hydroxymethyl-7,8-dihydropterin (MNXM728662)
Mass and charge balanced.
Compounds:
- H(+) (MNXM1; mnx:PROTON), H, charge 1, SMILES [H+]
- (7,8-dihydropterin-6-yl)methyl diphosphate (MNXM727068; chebi:72950), C7H8N5O8P2, charge -3, SMILES NC1=NC2=C(N=C(COP(=O)([O-])OP(=O)([O-])[O-])CN2)C(=O)N1
- AMP (MNXM728294; chebi:456215), C10H12N5O7P, charge -2, SMILES NC1=NC=NC2=C1N=CN2[C@@H]1O[C@H](COP(=O)([O-])[O-])[C@@H](O)[C@H]1O
- ATP (MNXM3; chebi:30616), C10H12N5O13P3, charge -4, SMILES NC1=NC=NC2=C1N=CN2[C@@H]1O[C@H](COP(=O)([O-])OP(=O)([O-])OP(=O)([O-])[O-])[C@@H](O)[C@H]1O
- 6-hydroxymethyl-7,8-dihydropterin (MNXM728662; chebi:44841), C7H9N5O2, charge 0, SMILES NC1=NC2=C(N=C(CO)CN2)C(=O)N1
EC numbers: 2.7.6.3 (2-amino-4-hydroxy-6-hydroxymethyldihydropteridine diphosphokinase)

The same reaction in each source database:
- BiGG HPPK (2-amino-4-hydroxy-6-hydroxymethyldihydropteridine diphosphokinase): AMP C10H12N5O7P + H+ + 2 Amino 4 hydroxy 6 hydroxymethyl 7 8 dihydropteridine diphosphate C7H8N5O8P2 = ATP C10H12N5O13P3 + 2 Amino 4 hydroxy 6 hydroxymethyl 7 8 dihydropteridine C7H9N5O2
- BiGG HPPK2 (6-hydroxymethyl-dihydropterin pyrophosphokinase): 6-hydroxymethyl-dihydropterin pyrophosphate + AMP C10H12N5O7P + H+ = 6-hydroxymethyl dihydropterin + ATP C10H12N5O13P3
- BiGG HPPK2_1 (6-hydroxymethyl-dihydropterin pyrophosphokinase): 6-hydroxymethyl-dihydropterin pyrophosphate + AMP C10H12N5O7P = 6-hydroxymethyl dihydropterin + ATP C10H12N5O13P3
- BiGG HPPK_1 (ATP:2-amino-4-hydroxy-6-hydroxymethyl-7,8-dihydropteridine 6'-pyrophosphotransferase): AMP C10H12N5O7P + 2 Amino 4 hydroxy 6 hydroxymethyl 7 8 dihydropteridine diphosphate C7H8N5O8P2 = ATP C10H12N5O13P3 + 2 Amino 4 hydroxy 6 hydroxymethyl 7 8 dihydropteridine C7H9N5O2
- BiGG HPPKm (2 amino 4 hydroxy 6 hydroxymethyldihydropteridine diphosphokinase mitochondrial): 2 Amino 4 hydroxy 6 hydroxymethyl 7 8 dihydropteridine diphosphate C7H8N5O8P2 + AMP C10H12N5O7P + H+ = 2 Amino 4 hydroxy 6 hydroxymethyl 7 8 dihydropteridine C7H9N5O2 + ATP C10H12N5O13P3
- KEGG R03503 (ATP:6-hydroxymethyl-7,8-dihydropterin 6'-diphosphotransferase): ATP + 6-(Hydroxymethyl)-7,8-dihydropterin <=> AMP + 6-Hydroxymethyl-7,8-dihydropterin diphosphate
- MetaCyc H2PTERIDINEPYROPHOSPHOKIN-RXN: 6-(hydroxymethyl)-7,8-dihydropterin + ATP => H+ + (7,8-dihydropterin-6-yl)methyl diphosphate + AMP
- Rhea 11412: 6-hydroxymethyl-7,8-dihydropterin + ATP = (7,8-dihydropterin-6-yl)methyl diphosphate + AMP + H(+)
- SABIO-RK 3292: ATP + 2-Amino-4-hydroxy-6-hydroxymethyl-7,8-dihydropteridine = AMP + 2-Amino-4-hydroxy-6-hydroxymethyl-7,8-dihydropteridine diphosphate
- ModelSEED rxn02503 (ATP:2-amino-4-hydroxy-6-hydroxymethyl-7,8-dihydropteridine 6'-pyrophosphotransferase; 2-amino-4-hydroxy-6-hydroxymethyldihydropteridine diphosphokinase; 2-amino-4-hydroxy-6-hydroxymethyldihydropteridine pyrophosphokinase; 2-amino-4-hydroxy-6-hydroxymethyldihydropteridinediphosphokinase; 6'-pyrophosphotransferase; 7,8-dihydro-6-hydroxymethylpterin pyrophosphokinase; 7,8-dihydroxymethylpterin-pyrophosphokinase; ATP:2-amino-4-hydroxy-6-hydroxymethyl-7,8-dihydropteridine; ATP:2-amino-4-hydroxy-6-hydroxymethyl-7,8-dihydropteridine 6'-diphosphotransferase; H2-pteridine-CH2OH pyrophosphokinase; HPPK; R03503; hydroxymethyldihydropteridine pyrophosphokinase): ATP + 6-hydroxymethyl dihydropterin = AMP + 2 H+ + 2-Amino-4-hydroxy-6-hydroxymethyl-7-8-dihydropteridinediphosphate
- ModelSEED rxn30396 (H2PTERIDINEPYROPHOSPHOKIN-RXN.m; 2-amino-4-hydroxy-6-hydroxymethyldihydropteridine diphosphokinase; 2-amino-4-hydroxy-6-hydroxymethyldihydropteridine pyrophosphokinase; 2-amino-4-hydroxy-6-hydroxymethyldihydropteridinediphosphokinase; 6'-pyrophosphotransferase; 7,8-dihydro-6-hydroxymethylpterin pyrophosphokinase; 7,8-dihydroxymethylpterin-pyrophosphokinase; ATP:2-amino-4-hydroxy-6-hydroxymethyl-7,8-dihydropteridine; ATP:2-amino-4-hydroxy-6-hydroxymethyl-7,8-dihydropteridine 6'-diphosphotransferase; ATP:2-amino-4-hydroxy-6-hydroxymethyl-7,8-dihydropteridine 6'-pyrophosphotransferase; H2-pteridine-CH2OH pyrophosphokinase; HPPK; hydroxymethyldihydropteridine pyrophosphokinase): ATP + 6-hydroxymethyl dihydropterin = AMP + 2 H+ + 2-Amino-4-hydroxy-6-hydroxymethyl-7-8-dihydropteridinediphosphate
- VMH HPPK2: ATP + 6-hydroxymethyl dihydropterin => h + AMP + 6-hydroxymethyl-dihydropterin pyrophosphate
